mir-84 (WB:WBGene00003312)
GO-CAM causal activity model. Organism: Caenorhabditis elegans.

Annotated activities:
- mir-84 acts in molting cycle, collagen and cuticulin-based cuticle [genetic interaction: PMID 17065234]
- mir-84 acts in positive regulation of development, heterochronic [genetic interaction: PMID 16139228]
- mir-84 acts in negative regulation of Ras protein signal transduction [genetic interaction: PMID 15766527]
- mir-84 acts in miRNA-mediated gene silencing by inhibition of translation [genetic interaction: PMID 16139228]
- mir-84 has translation repressor activity [author statement supported by traceable reference: PMID 11679672]